# Low-density lipoprotein receptor-related protein 6 (LRP6) (Low-density lipoprotein receptor-related protein 6, LRP6, UniProt O75581)

Organism: Homo sapiens

## Function
Component of the Wnt-Fzd-LRP5-LRP6 complex that triggers beta-catenin signaling through inducing aggregation of receptor-ligand complexes into ribosome-sized signalsomes. Cell-surface coreceptor of Wnt/beta-catenin signaling, which plays a pivotal role in bone formation. The Wnt-induced Fzd/LRP6 coreceptor complex recruits DVL1 polymers to the plasma membrane which, in turn, recruits the AXIN1/GSK3B-complex to the cell surface promoting the formation of signalsomes and inhibiting AXIN1/GSK3-mediated phosphorylation and destruction of beta-catenin. Required for posterior patterning of the epiblast during gastrulation (By similarity).

## Reactions it takes part in
Frizzled receptor complex => Low-density lipoprotein receptor-related protein 6 (LRP6) + WNT8A+WNT8B complex